A biochemical reaction

Equation:
UDP-N-acetyl-D-mannosamine + 2 NAD+ + H2O <=> UDP-N-acetyl-D-mannosaminouronate + 2 NADH + 2 H+

Compounds:
H2O (C00001, H2O)
NAD+ (C00003, C21H28N7O14P2)
NADH (C00004, C21H29N7O14P2)
H+ (C00080, H)
UDP-N-acetyl-D-mannosamine (C01170, C17H27N3O17P2)
UDP-N-acetyl-D-mannosaminouronate (C06240, C17H25N3O18P2)

Substrate-product pairs:
NAD+ / NADH (RC00001)
UDP-N-acetyl-D-mannosamine / UDP-N-acetyl-D-mannosaminouronate (RC00291)

Pathways:
Biosynthesis of various nucleotide sugars (map00541)
Metabolic pathways (map01100)
Biosynthesis of nucleotide sugars (map01250)

Modules:
UDP-ManNAcA biosynthesis, UDP-GlcNAc => UDP-ManNAcA (M01014)

The reaction described above: UDP-N-acetyl-alpha-D-mannosamine:NAD+ 6-oxidoreductase
KEGG reaction R03317

Enzymes:
UDP-N-acetyl-D-mannosamine dehydrogenase (EC 1.1.1.336)

Orthologs:
UDP-N-acetyl-D-mannosaminuronic acid dehydrogenase (wecC, K02472): E. coli wecC

Cross-references:
RHEA: 25783
